Pathway figure: Proposed alternative biosynthetic pathways of ibotenic acid
Paper: Ibotenic Acid Biosynthesis in the Fly Agaric Is Initiated by Glutamate Hydroxylation . Sebastian Obermaier, et al. Angew Chem Int Ed Engl. 2020 Jul 20;59(30):12432-12435. PMC7383597, F3

Caption: Proposed alternative biosynthetic pathways of ibotenic acid. Pathway A involves N‐hydroxylation of the amide of 7 by IboF. Pathway B involves N‐hydroxylation of a hypothetical external compound which does not end up in the final structure of ibotenic acid (1). Enzymes are indicated by colored circles: filled for verified function, non‐filled for inferred function. PLP: pyridoxal phosphate‐dependent enzyme; FMO: flavin‐dependent monooxygenase.
